One subsystem of Human-GEM, a genome-scale metabolic model of Homo sapiens: 28 reactions and 8 genes.

1. calciol,NADPH-hemoprotein reductase:oxygen oxidoreductase (25-hydroxylating), EC 1.14.13.-
   H+ + NADPH + O2 + vitamin D3 -> calcidiol + H2O + NADP+  (mitochondria)
   Genes: CYP2E1 or CYP27A1
   Evidence: PMID 7937829

2. cytochrome P450 (calcidiol, 23S-hydroxylating), EC 1.14.15.16
   calcidiol + H+ + NADPH + O2 -> 23s,25-dihydroxyvitamin D3 + H2O + NADP+  (mitochondria)
   Genes: CYP24A1
   Evidence: PMID 11012668, 8679605, 24893882

3. cytochrome P450 (23s,25-dihydroxyvitamin D3), EC 1.14.15.16
   23s,25-dihydroxyvitamin D3 + H+ + NADPH + O2 -> 23S,25,26-trihydroxyvitamin D3 + H2O + NADP+  (mitochondria)
   Genes: CYP24A1
   Evidence: PMID 11012668, 8679605, 24893882

4. cytochrome P450 (23S,25,26-trihydroxyvitamin D3), EC 1.14.15.16
   23S,25,26-trihydroxyvitamin D3 + H+ + NADPH + O2 -> 25-hydroxyvitamin D3-26,23-lactol + 2 H2O + NADP+  (mitochondria)
   Genes: CYP24A1
   Evidence: PMID 11012668, 8679605, 24893882

5. cytochrome P450 (25-hydroxyvitamin D3-26,23-lactol), EC 1.14.15.16
   25-hydroxyvitamin D3-26,23-lactol + H+ + NADPH + O2 -> 25-hydroxyvitamin D3-26,23-lactone + 2 H2O + NADP+  (mitochondria)
   Genes: CYP24A1
   Evidence: PMID 11012668, 8679605, 24893882

6. cytochrome P450 (calcidiol, 24R-hydroxylating), EC 1.14.15.16
   calcidiol + H+ + NADPH + O2 -> (24R)-24,25-dihydroxycalciol + H2O + NADP+  (mitochondria)
   Genes: CYP24A1
   Evidence: PMID 12466393, 12485911

7. cytochrome P450 ((24R)-24,25-dihydroxycalciol to calcitetrol), EC 1.14.15.16
   (24R)-24,25-dihydroxycalciol + H+ + NADH + O2 -> calcitetrol + H2O + NAD+  (mitochondria)
   Genes: CYP24A1

8. cytochrome P450 (calcitetrol), EC 1.14.15.16
   calcitetrol + H+ + NADPH + O2 -> 24-oxo-1alpha,25-dihydroxyvitamin D3 + 2 H2O + NADP+  (mitochondria)
   Genes: CYP24A1
   Evidence: PMID 11012668, 8679605, 24893882

9. cytochrome P450 (24-oxo-1alpha,25-dihydroxyvitamin D3), EC 1.14.15.16
   24-oxo-1alpha,25-dihydroxyvitamin D3 + H+ + NADPH + O2 -> 24-oxo-1alpha,23,25-trihydroxyvitamin D3 + H2O + NADP+  (mitochondria)
   Genes: CYP24A1
   Evidence: PMID 11012668, 8679605, 24893882

10. (24R)-24,25-dihydroxycalciol hydroxylation
   (24R)-24,25-dihydroxycalciol + H+ + NADPH + O2 -> calcitetrol + H2O + NADP+  (mitochondria)

11. cytochrome P450 ((24R)-24,25-dihydroxycalciol to 23S,25,26-trihydroxyvitamin D3), EC 3.4.24.16
   (24R)-24,25-dihydroxycalciol + H+ + NADH + O2 -> 23S,25,26-trihydroxyvitamin D3 + H2O + NAD+  (mitochondria)
   Genes: CYP24A1
   Evidence: PMID 11012668

12. secalciferol 24-oxidation (CYP24A1), EC 1.14.15.16
   (24R)-24,25-dihydroxycalciol + H+ + NADPH + O2 -> 2 H2O + NADP+ + 25-hydroxy-24-oxocalciol  (mitochondria)
   Genes: CYP24A1

13. 25-hydroxy-24-oxocalciol 23-hydroxylation (CYP24A1), EC 1.14.15.16
   H+ + NADPH + O2 + 25-hydroxy-24-oxocalciol -> H2O + NADP+ + (23S)-23,25-dihydroxy-24-oxocalciol  (mitochondria)
   Genes: CYP24A1

14. calcidiol,adrenodoxin:oxygen oxidoreductase (1-hydroxylating), EC 1.14.15.18
   calcidiol + H+ + NADPH + O2 -> calcitriol + H2O + NADP+  (mitochondria)
   Genes: LRP2 and CUBN and CYP27B1 and GC

15. calcitriol,adrenodoxin:oxygen oxidoreductase (24-hydroxylating), EC 1.14.15.16
   calcitriol + H+ + NADPH + O2 -> calcitetrol + H2O + NADP+  (mitochondria)
   Genes: CYP24A1

16. cytochrome P450 (vitamin D2), EC 1.14.15.15
   H+ + NADPH + O2 + vitamin D2 -> 25-hydroxyvitamin D2 + H2O + NADP+  (mitochondria)
   Genes: CYP27A1

17. cytochrome P450 (25-hydroxyvitamin D2), EC 1.14.15.16
   25-hydroxyvitamin D2 + H+ + NADPH + O2 -> 24R,25-dihyoxyvitamin D2 + H2O + NADP+  (mitochondria)
   Genes: CYP24A1

18. 24R,25-dihyoxyvitamin D2 hydroxylation
   24R,25-dihyoxyvitamin D2 + H+ + NADPH + O2 -> 1-alpha,24R,25-trihydroxyvitamin D2 + H2O + NADP+  (mitochondria)

19. 25-hydroxyvitamin D2 hydroxylation, EC 1.14.15.18
   25-hydroxyvitamin D2 + H+ + NADPH + O2 -> 1-alpha,25-dihydroxyvitamin D2 + H2O + NADP+  (mitochondria)
   Genes: LRP2 and CUBN and CYP27B1 and GC

20. 1-alpha,25-dihydroxyvitamin D2 hydroxylation, EC 1.14.15.16
   1-alpha,25-dihydroxyvitamin D2 + H+ + NADPH + O2 -> 1-alpha,24R,25-trihydroxyvitamin D2 + H2O + NADP+  (mitochondria)
   Genes: CYP24A1

21. lumisterol 3 to previtamin D3 conversion
   lumisterol 3 <-> previtamin D3  (cytosol)

22. previtamin D3 to provitamin D3 conversion
   previtamin D3 <-> provitamin D3  (cytosol)

23. provitamin D3 to vitamin D3 conversion
   provitamin D3 -> vitamin D3  (cytosol)

24. calciol,NADPH-hemoprotein reductase:oxygen oxidoreductase (25-hydroxylating), EC 1.14.14.24
   H+ + NADPH + O2 + vitamin D3 -> calcidiol + H2O + NADP+  (cytosol)
   Genes: CYP2R1
   Evidence: PMID 15465040, 7937829

25. calcidiol,adrenodoxin:oxygen oxidoreductase (1-hydroxylating), EC 1.14.15.18
   calcidiol + H+ + NADPH + O2 -> calcitriol + H2O + NADP+  (cytosol)
   Genes: LRP2 and CUBN and CYP27B1 and GC
   Evidence: PMID 11856765, 12855575

26. previtamin D3 to vitamin D3 conversion
   previtamin D3 <-> vitamin D3  (cytosol)

27. previtamin D3 to tachysterol 3 conversion
   previtamin D3 <-> tachysterol 3  (cytosol)

28. cytochrome P450 (1-hydroxy-23-oxo-24,25,26,27-tetranorvitamin D3), EC 1.14.15.16
   NADPH + O2 + 1-hydroxy-23-oxo-24,25,26,27-tetranorvitamin D3 -> calcitroic acid + H2O + NADP+  (mitochondria)
   Genes: CYP24A1
   Evidence: PMID 11012668

Subsystem: Vitamin D metabolism